PqqA peptide cyclase
EC 1.21.98.4
Class: Oxidoreductases > Catalysing the reaction X-H + Y-H = X-Y > With other, known, physiological acceptors
Systematic name: PqqA peptide:S-adenosyl-L-methionine oxidoreductase (cyclizing)
Also called: pqqE (gene name)

## Reaction
  a PqqA peptide + S-adenosyl-L-methionine = a PqqA peptide with linked Glu-Tyr residues + 5'-deoxyadenosine + L-methionine

## Substrates
  PqqA peptide; S-adenosyl-L-methionine

## Products
  PqqA peptide with linked Glu-Tyr residues; 5'-deoxyadenosine; L-methionine

## Comment
  This bacterial enzyme, which is a member of the radical SAM protein family, catalyses the formation of a C-C bond between C-4 of glutamate and C-3 of tyrosine residues of the PqqA protein (which are separated by three amino acid residues). This is the first enzymic step in the biosynthesis of the bacterial enzyme cofactor pyrroloquinoline quinone (PQQ). The reaction is dependent on the presence of a reductant (flavodoxin) and the accessory protein PqqD.

## Orthologs
  PqqA peptide cyclase (pqqE, K06139)

## History
  EC 1.21.98.4 created 2018

## References
  Wecksler SR et al. Interaction of PqqE and PqqD in the pyrroloquinoline quinone (PQQ) biosynthetic pathway links PqqD to the radical SAM superfamily. Chem Commun (Camb) 46:7031-3 (2010) PMID:20737074
  Latham JA et al. PqqD is a novel peptide chaperone that forms a ternary complex with the radical S-adenosylmethionine protein PqqE in the pyrroloquinoline quinone biosynthetic pathway. J Biol Chem 290:12908-18 (2015) PMID:25817994
  Barr I et al. Demonstration That the Radical S-Adenosylmethionine (SAM) Enzyme PqqE Catalyzes de Novo Carbon-Carbon Cross-linking within a Peptide Substrate PqqA in the Presence of the Peptide Chaperone PqqD. J Biol Chem 291:8877-84 (2016) PMID:26961875
